Relations of Homo sapiens GGT7 in Comparative Toxicogenomics Database, through Pathway Commons
Gene-to-gene relations here were derived automatically, often by joining two papers through a shared chemical. They need not mean that one gene acts on the other.

GGT7 has its expression controlled by INS [PMID 28628672].
GGT7 is affected by 2,3,7,8-tetrachlorodibenzodioxine [PMID 21570461, 22574217, 24680724]; 3-isobutyl-1-methyl-7H-xanthine [PMID 28628672]; 4,4'-sulfonyldiphenol [PMID 28628672, 31601247]; CGP 52608 [PMID 28238834]; FR900359 [PMID 37730182]; N(alpha)-methyl-L-tryptophan [PMID 31054353]; aflatoxin B1 [PMID 27153756, 30157460]; benzo[a]pyrene [PMID 27901495]; bisphenol A [PMID 28628672]; caffeine [PMID 35688186]; cisplatin [PMID 27392435]; dexamethasone [PMID 28628672]; doxorubicin [PMID 29803840]; fulvestrant [PMID 31601247]; gold molecular entity [PMID 34973136]; indometacin [PMID 28628672]; paracetamol [PMID 22230336]; polychlorobiphenyl [PMID 21334430]; sunitinib [PMID 31533062]; trichostatin A [PMID 28542535]; valproic acid [PMID 29154799].
GGT7 is in a complex with RORA.